PI3K-Akt-mTOR signaling pathway
Phosphatidylinositol 3-kinase-AKT-mammalian target of rapamycin (PI3K-Akt-mTOR) signaling pathway in non-small cell lung cancer. Po Yee Yip. Transl Lung Cancer Res. 2015 Apr;4(2):165-176. PMC4384220, F1

Candidate Homo sapiens genes, from OCR of the figure and alias matching: PDK1, MDM2, BAD, TSC2, TSC1, PTEN, RHEB
